N-methylsulfonyl-6-(2-propargyloxyphenyl)hexanamide
Mus musculus, Comparative Toxicogenomics Database, MeSH C121756

Interactions in context:
- NR1I2 protein affects the susceptibility to [5-alpha-Dihydroprogesterone co-treated with N-methylsulfonyl-6-(2-propargyloxyphenyl)hexanamide] (PMID 17159084)

Effects on cell and tissue processes:
- N-methylsulfonyl-6-(2-propargyloxyphenyl)hexanamide inhibits the reaction [Acetylcholine inhibits the reaction [Serotonin results in increased positive regulation of vasoconstriction]], in Coronary Vessels (PMID 25724490)
